Cholesterol transport between MOM & MIM by STAR gonads (Human)
Organism: Homo sapiens
Type: Gene Ontology causal activity model

Activities:
1. cholesterol transfer activity, enabled by STAR [experimental: PMID 17433772]
   cholesterol (located in mitochondrial outer membrane) => cholesterol (located in mitochondrial inner membrane) [PMID 7761400]
   occurs in: mitochondrial outer membrane (part of gonad) [PMID 17433772]
   part of: intracellular cholesterol transport (part of glucocorticoid biosynthetic process) [PMID 17433772]

Gene products: STAR